RPL8B (SGD:S000003968)
Organism: Saccharomyces cerevisiae S288C
Type: Gene Ontology causal activity model

Annotated activities:
- RPL8B acts in maturation of LSU-rRNA [mutant phenotype: PMID 22893726]
- RPL8B acts in cytoplasmic translation [curator inference: PMID 11983894]
- RPL8B has structural constituent of ribosome [curator inference: PMID 11983894]
Other statements:
- RPL8B (part of cytosolic large ribosomal subunit) [direct assay: PMID 11983894]